Organism: Pseudomonas aeruginosa PAO1
Location: Cytoplasmic
General function: carbohydrate metabolic process
Specific function: catalytic activity

Protein: conserved hypothetical protein (PA0492); also called ycsF